MNXR194890: reaction in the MetaNetX namespace

Reaction: Rab1b-mantGppNHp (MNXM1137259) + MICAL-3 (MNXM1137260) = Enzyme-ligand complex (MNXM162296)
Not balanced or not checked.
Compounds:
- Rab1b-mantGppNHp (MNXM1137259; sabiorkM:31581)
- MICAL-3 (MNXM1137260; sabiorkM:31582)
- Enzyme-ligand complex (MNXM162296; sabiorkM:29030)

The same reaction in each source database:
- SABIO-RK 15448: Rab1b-mantGppNHp + MICAL-3 = Enzyme-ligand complex
